Ube2s (MGI:MGI:1925141)
GO-CAM causal activity model. Organism: Mus musculus.

Annotated activities:
- Ube2s acts causally upstream of or within protein K11-linked ubiquitination [GO_REF:0000008]
- Ube2s has ubiquitin conjugating enzyme activity [GO_REF:0000008]